One subsystem of OptFlux repository model iCyc792, a genome-scale metabolic model of an organism that the file does not name: 1 reaction and 2 genes.
The model file names no subsystems; reactions are grouped by the subsystem or pathway that their identifiers have in BiGG, VMH, KEGG or MetaCyc, so a group may be only a fragment of its pathway.

reaction | equation | compartment | EC | gene rule | PMID
Retinol:NAD+ oxidoreductase | NAD + Retinol <-> NADH + H+ + Retinal | cytosol | 1.1.1.1 | (PCC7424_3674) and (PCC7424_5216) | -

Subsystem: Retinol metabolism